MEFV: pathway-derived functional interactions
Reactome functional interaction network. Organism: Homo sapiens.

MEFV is acted on by [expression control] CEBPB, RELA.
MEFV is functionally linked, without direction, to [same complex, shared input] PSTPIP1, PYCARD.